MNXR146080: Phospholipase A2 (phosphatidate, n-C16:0) (periplasm)

Reaction: hexadecanoate + H(+) + 1-hexadecanoyl-sn-glycero-3-phosphate = 1,2-dihexadecanoyl-sn-glycero-3-phosphate + H2O
Mass and charge balanced.
Compounds:
- hexadecanoate (MNXM108; chebi:7896), C16H31O2, charge -1, SMILES CCCCCCCCCCCCCCCC(=O)[O-]
- H(+) (MNXM1; mnx:PROTON), H, charge 1, SMILES [H+]
- 1-hexadecanoyl-sn-glycero-3-phosphate (MNXM732965; chebi:57518), C19H37O7P, charge -2, SMILES CCCCCCCCCCCCCCCC(=O)OC[C@@H](O)COP(=O)([O-])[O-]
- 1,2-dihexadecanoyl-sn-glycero-3-phosphate (MNXM731668; chebi:72859), C35H67O8P, charge -2, SMILES CCCCCCCCCCCCCCCC(=O)OC[C@H](COP(=O)([O-])[O-])OC(=O)CCCCCCCCCCCCCCC
- H2O (WATER; mnx:WATER), H2O, charge 0, SMILES [H]O[H]
EC numbers: 3.1.1.4 (phospholipase A2)

The same reaction in each source database:
- BiGG PLIPA2A160pp (Phospholipase A2 (phosphatidate, n-C16:0) (periplasm)): 1-hexadecanoyl-sn-glycerol 3-phosphate + H+ + Hexadecanoate (n-C16:0) = H2O H2O + 1,2-dihexadecanoyl-sn-glycerol 3-phosphate
- Rhea 63304: 1,2-dihexadecanoyl-sn-glycero-3-phosphate + H2O = 1-hexadecanoyl-sn-glycero-3-phosphate + hexadecanoate + H(+)
- VMH PLIPA2A160: Water + 1,2-dihexadecanoyl-sn-glycerol 3-phosphate => h + 1-hexadecanoyl-sn-glycerol 3-phosphate + Hexadecanoate (n-C16:0)
